Ortholog: cysteine proteinase RD21
KEGG ortholog K25900
Symbol: RD21
EC: 3.4.22.-

Functional classification
KEGG Orthology (KO) > Brite Hierarchies > Protein families: metabolism > Peptidases and inhibitors
Peptidases and inhibitors > Cysteine peptidases > Family C1: papain family

Genes in model organisms
Arabidopsis thaliana (thale cress): RD21A, AT3G19390, AT3G19400, AT3G43960, AT4G11310, AT4G11320, AT4G23520, RD21B
Oryza sativa japonica (Japanese rice): H0212B02.7, 4337351

References
Koizumi M et al. Structure and expression of two genes that encode distinct drought-inducible cysteine proteinases in Arabidopsis thaliana. Gene 129:175-82 (1993) PMID:8325504
Zhang B et al. PIRIN2 stabilizes cysteine protease XCP2 and increases susceptibility to the vascular pathogen Ralstonia solanacearum in Arabidopsis. Plant J 79:1009-19 (2014) doi:10.1111/tpj.12602
